Pathway figure: Pathway-Consensus Approach to Metabolic Network Reconstruction for Pseudomonas putida KT2440 by Systematic Comparison of Published Models
Paper: Pathway-Consensus Approach to Metabolic Network Reconstruction for Pseudomonas putida KT2440 by Systematic Comparison of Published Models. Qianqian Yuan, et al. PLoS One. 2017;12(1):e0169437. PMC5234801, F5

Caption: Only the pathway in PpuMBEL1071 was right. Green, blue and purple arrows depict reactions in iJN746, iJP815 (iJP962) and PpuMBEL1071 respectively. Wrong directions of R_SER_AL and R_ACSr (in iJN746), IR04850 (in iJP815 and iJP962) led to wrong cysteine synthesis pathways. KDPG: 2-Dehydro-3-deoxy-6-phospho-D-gluconate.
